Glycerophospholipid Metabolism in Homo sapiens
Subsystem of iAB_RBC_283, a genome-scale metabolic model of Homo sapiens. It holds 67 reactions and 39 genes.

reaction | equation | compartment | EC | gene rule | PMID
CDS_16_0_16_0: Phosphatidate cytidylyltransferase (C16:0, C16:0) | CTP + H+ + Phosphatidic acid (homo sapiens, C16:0, C16:0) -> CDP diacylglycerol (homo sapiens, C16:0, C16:0) + Diphosphate | cytosol | - | CDS1 | -
CDIPTr_16_0_16_0: Phosphatidylinositol synthase (Homo sapiens, C16:0, C16:0) | CDP diacylglycerol (homo sapiens, C16:0, C16:0) + Myo-Inositol <-> CMP + H+ + Phosphatidylinositol (homo sapiens, C16:0, C16:0) | cytosol | - | CDIPT or CDIPT | -
PIK4_16_0_16_0: Phosphatidylinositol 4-kinase (C16:0,C16:0) | ATP + Phosphatidylinositol (homo sapiens, C16:0, C16:0) -> ADP + H+ + 1-Phosphatidyl-1D-myo-inositol 4-phosphate (homo sapiens, C16:0, C16:0) | cytosol | - | PI4KA or PI4KB or PI4K2A | -
PI4P5K_16_0_16_1: Phosphatidylinositol 4-phosphate 5-kinase (C16:0,C16:0) | ATP + 1-Phosphatidyl-1D-myo-inositol 4-phosphate (homo sapiens, C16:0, C16:0) -> ADP + H+ + Phosphatidylinositol 4,5-bisphosphate (homo sapiens, C16:0, C16:0) | cytosol | - | PIP5K1A or PIP4K2C or PIKFYVE or PIP5K1B or PIP4K2B or PIP5K1C or PIP4K2A or PIKFYVE or PIKFYVE or PIP4K2B | -
CDS_16_0_18_1: Phosphatidate cytidylyltransferase (C16:0, C18:1) | CTP + H+ + Phosphatidic acid (homo sapiens, C16:0, C18:1) -> CDP diacylglycerol (homo sapiens, C16:0, C18:1) + Diphosphate | cytosol | - | CDS1 | -
CDIPTr_16_0_18_1: Phosphatidylinositol synthase (Homo sapiens, C16:0, C18:1) | CDP diacylglycerol (homo sapiens, C16:0, C18:1) + Myo-Inositol <-> CMP + H+ + Phosphatidylinositol (homo sapiens, C16:0, C18:1) | cytosol | - | CDIPT or CDIPT | -
PIK4_16_0_18_1: Phosphatidylinositol 4-kinase (C16:0,C18:1) | ATP + Phosphatidylinositol (homo sapiens, C16:0, C18:1) -> ADP + H+ + 1-Phosphatidyl-1D-myo-inositol 4-phosphate (homo sapiens, C16:0, C18:1) | cytosol | - | PI4KA or PI4KB or PI4K2A | -
PI4P5K_16_0_18_3: Phosphatidylinositol 4-phosphate 5-kinase (C16:0,C18:1) | ATP + 1-Phosphatidyl-1D-myo-inositol 4-phosphate (homo sapiens, C16:0, C18:1) -> ADP + H+ + Phosphatidylinositol 4,5-bisphosphate (homo sapiens, C16:0, C18:1) | cytosol | - | PIP5K1A or PIP4K2C or PIKFYVE or PIP5K1B or PIP4K2B or PIP5K1C or PIP4K2A or PIKFYVE or PIKFYVE or PIP4K2B | -
CDS_16_0_18_2: Phosphatidate cytidylyltransferase (C16:0, C18:2) | CTP + H+ + Phosphatidic acid (homo sapiens, C16:0, C18:2) -> CDP diacylglycerol (homo sapiens, C16:0, C18:2) + Diphosphate | cytosol | - | CDS1 | -
CDIPTr_16_0_18_2: Phosphatidylinositol synthase (Homo sapiens, C16:0, C18:2) | CDP diacylglycerol (homo sapiens, C16:0, C18:2) + Myo-Inositol <-> CMP + H+ + Phosphatidylinositol (homo sapiens, C16:0, C18:2) | cytosol | - | CDIPT or CDIPT | -
PIK4_16_0_18_2: Phosphatidylinositol 4-kinase (C16:0,C18:2) | ATP + Phosphatidylinositol (homo sapiens, C16:0, C18:2) -> ADP + H+ + 1-Phosphatidyl-1D-myo-inositol 4-phosphate (homo sapiens, C16:0, C18:2) | cytosol | - | PI4KA or PI4KB or PI4K2A | -
PI4P5K_16_0_18_4: Phosphatidylinositol 4-phosphate 5-kinase (C16:0,C18:2) | ATP + 1-Phosphatidyl-1D-myo-inositol 4-phosphate (homo sapiens, C16:0, C18:2) -> ADP + H+ + Phosphatidylinositol 4,5-bisphosphate (homo sapiens, C16:0, C18:2) | cytosol | - | PIP5K1A or PIP4K2C or PIKFYVE or PIP5K1B or PIP4K2B or PIP5K1C or PIP4K2A or PIKFYVE or PIKFYVE or PIP4K2B | -
CDS_18_1_18_1: Phosphatidate cytidylyltransferase (C18:1,C18:1) | CTP + H+ + Phosphatidic acid (homo sapiens, C18:1, C18:1) -> CDP diacylglycerol (homo sapiens, C18:1, C18:1) + Diphosphate | cytosol | - | CDS1 | -
CDIPTr_18_1_18_1: Phosphatidylinositol synthase (Homo sapiens, C18:1,C18:1) | CDP diacylglycerol (homo sapiens, C18:1, C18:1) + Myo-Inositol <-> CMP + H+ + Phosphatidylinositol (homo sapiens, C18:1, C18:1) | cytosol | - | CDIPT or CDIPT | -
PIK4_18_1_18_1: Phosphatidylinositol 4-kinase (C18:1,C18:1) | ATP + Phosphatidylinositol (homo sapiens, C18:1, C18:1) -> ADP + H+ + 1-Phosphatidyl-1D-myo-inositol 4-phosphate (homo sapiens, C18:1, C18:1) | cytosol | - | PI4KA or PI4KB or PI4K2A | -
PI4P5K_18_1_18_3: Phosphatidylinositol 4-phosphate 5-kinase (C18:1,C18:1) | ATP + 1-Phosphatidyl-1D-myo-inositol 4-phosphate (homo sapiens, C18:1, C18:1) -> ADP + H+ + Phosphatidylinositol 4,5-bisphosphate (homo sapiens, C18:1, C18:1) | cytosol | - | PIP5K1A or PIP4K2C or PIKFYVE or PIP5K1B or PIP4K2B or PIP5K1C or PIP4K2A or PIKFYVE or PIKFYVE or PIP4K2B | -
CDS_18_1_18_2: Phosphatidate cytidylyltransferase (C18:1,C18:2) | CTP + H+ + Phosphatidic acid (homo sapiens, C18:1, C18:2) -> CDP diacylglycerol (homo sapiens, C18:1, C18:2) + Diphosphate | cytosol | - | CDS1 | -
CDIPTr_18_1_18_2: Phosphatidylinositol synthase (Homo sapiens, C18:1,C18:2) | CDP diacylglycerol (homo sapiens, C18:1, C18:2) + Myo-Inositol <-> CMP + H+ + Phosphatidylinositol (homo sapiens, C18:1, C18:2) | cytosol | - | CDIPT or CDIPT | -
PIK4_18_1_18_2: Phosphatidylinositol 4-kinase (C18:1,C18:2) | ATP + Phosphatidylinositol (homo sapiens, C18:1, C18:2) -> ADP + H+ + 1-Phosphatidyl-1D-myo-inositol 4-phosphate (homo sapiens, C18:1, C18:2) | cytosol | - | PI4KA or PI4KB or PI4K2A | -
PI4P5K_18_1_18_4: Phosphatidylinositol 4-phosphate 5-kinase (C18:1,C18:2) | ATP + 1-Phosphatidyl-1D-myo-inositol 4-phosphate (homo sapiens, C18:1, C18:2) -> ADP + H+ + Phosphatidylinositol 4,5-bisphosphate (homo sapiens, C18:1, C18:2) | cytosol | - | PIP5K1A or PIP4K2C or PIKFYVE or PIP5K1B or PIP4K2B or PIP5K1C or PIP4K2A or PIKFYVE or PIKFYVE or PIP4K2B | -
DAGK_hs_16_0_16_0: Diacylglycerol phosphate kinase (homo sapiens, C16:0, C16:0) | ADP + H+ + Phosphatidic acid (homo sapiens, C16:0, C16:0) <-> ATP + Diacylglycerol (homo sapiens, C16:0, C16:0) | cytosol | - | DGKB or DGKZ or DGKZ or DGKB or DGKB or DGKD or DGKZ or DGKD or DGKA or DGKQ or DGKH or DGKI or DGKH or DGKG or DGKE | -
CEPTE_16_0_16_0: Ethanolamine phosphotransferase (C16:0,C16:0) | CDPethanolamine + Diacylglycerol (homo sapiens, C16:0, C16:0) -> CMP + H+ + Phosphatidylethanolamine (homo sapiens, C16:0, C16:0) | cytosol | - | CEPT1 | -
CEPTC_16_0_16_0: Choline phosphotransferase (C16:0, C16:0) | CDPcholine + Diacylglycerol (homo sapiens, C16:0, C16:0) -> CMP + H+ + Phosphatidylcholine (homo sapiens, C16:0, C16:0) | cytosol | - | CEPT1 or CHPT1 | -
PLA2_2_16_0_16_0: Phospholipase A2 (C16:0,C16:0) | H2O + Phosphatidylcholine (homo sapiens, C16:0, C16:0) -> H+ + Hexadecanoate (n-C16:0) + Lysophosphatidylcholine (homo sapiens, C16:0) cytosol | cytosol | - | PLA2G6 or PLA2G6 or PLA2G2A | -
LPASE_16_0: Lysophospholipase (C16:0) | H2O + Lysophosphatidylcholine (homo sapiens, C16:0) cytosol -> Sn-Glycero-3-phosphocholine + H+ + Hexadecanoate (n-C16:0) | cytosol | - | LGALS13 or PLA2G4A or CLC | -
GPDDA1: Glycerophosphodiester phosphodiesterase (Glycerophosphocholine) | Sn-Glycero-3-phosphocholine + H2O -> Choline + Glycerol 3-phosphate + H+ | cytosol | 3.1.4.46, 3.1.4.2 | - | -
CHOLK: Choline kinase | ATP + Choline -> ADP + Choline phosphate + H+ | cytosol | 2.7.1.32 | CHKB or CHKB or CHKA or CHKA | -
CHLP: Choline phosphate phosphatase | Choline phosphate + H2O -> Choline + Phosphate | cytosol | 3.1.3.75 | PHOSPHO1 | -
CHLPCTD: Choline phosphate cytididyltransferase | Choline phosphate + CTP + H+ -> CDPcholine + Diphosphate | cytosol | 2.7.7.15 | PCYT1A or PCYT1B | -
CEPTC_16_0_18_1: Choline phosphotransferase (C16:0, C18:1) | CDPcholine + Diacylglycerol (homo sapiens, C16:0, C18:1) cytosol -> CMP + H+ + Phosphatidylcholine (homo sapiens, C16:0, C18:1) cytosol | cytosol | - | CEPT1 or CHPT1 | -
PLA2_2_16_0_18_1: Phospholipase A2 (C16:0,C18:1) | H2O + Phosphatidylcholine (homo sapiens, C16:0, C18:1) cytosol -> H+ + Lysophosphatidylcholine (homo sapiens, C16:0) cytosol + Octadecenoate (n-C18:1) | cytosol | - | PLA2G6 or PLA2G6 or PLA2G2A | -
CEPTC_16_0_18_2: Choline phosphotransferase (C16:0, C18:2) | CDPcholine + Diacylglycerol (homo sapiens, C16:0, C18:2) -> CMP + H+ + Phosphatidylcholine (homo sapiens, C16:0, C18:2) | cytosol | - | CEPT1 or CHPT1 | -
PLA2_2_16_0_18_2: Phospholipase A2 (C16:0,C18:2) | H2O + Phosphatidylcholine (homo sapiens, C16:0, C18:2) -> H+ + Linoleic acid (all cis C18:2) n-6 + Lysophosphatidylcholine (homo sapiens, C16:0) cytosol | cytosol | - | PLA2G6 or PLA2G6 or PLA2G2A | -
CEPTC_18_1_18_1: Choline phosphotransferase (C18:1, C18:1) | CDPcholine + Diacylglycerol (homo sapiens, C18:1, C18:1) -> CMP + H+ + Phosphatidylcholine (homo sapiens, C18:1, C18:1) | cytosol | - | CEPT1 or CHPT1 | -
PLA2_2_18_1_18_1: Phospholipase A2 (C18:1,C18:1) | H2O + Phosphatidylcholine (homo sapiens, C18:1, C18:1) -> H+ + Lysophosphatidylcholine (homo sapiens, C18:1) + Octadecenoate (n-C18:1) | cytosol | - | PLA2G6 or PLA2G6 or PLA2G2A | -
LPASE_18_1: Lysophospholipase (C18:1) | H2O + Lysophosphatidylcholine (homo sapiens, C18:1) -> Sn-Glycero-3-phosphocholine + H+ + Octadecenoate (n-C18:1) | cytosol | - | LGALS13 or PLA2G4A or CLC | -
CEPTC_18_1_18_2: Choline phosphotransferase (C18:1, C18:2) | CDPcholine + Diacylglycerol (homo sapiens, C18:1, C18:2) -> CMP + H+ + Phosphatidylcholine (homo sapiens, C18:1, C18:2) | cytosol | - | CEPT1 or CHPT1 | -
PLA2_2_18_1_18_2: Phospholipase A2 (C18:1,C18:2) | H2O + Phosphatidylcholine (homo sapiens, C18:1, C18:2) -> H+ + Linoleic acid (all cis C18:2) n-6 + Lysophosphatidylcholine (homo sapiens, C18:1) | cytosol | - | PLA2G6 or PLA2G6 or PLA2G2A | -
CEPTC_18_2_16_0: Choline phosphotransferase (C18:2, C16:0) | CDPcholine + Diacylglycerol (homo sapiens, C18:2, C16:0) -> CMP + H+ + Phosphatidylcholine (homo sapiens, C18:2, C16:0) | cytosol | - | CEPT1 or CHPT1 | -
PLA2_2_18_2_16_0: Phospholipase A2 (C18:2,C16:0) | H2O + Phosphatidylcholine (homo sapiens, C18:2, C16:0) -> H+ + Hexadecanoate (n-C16:0) + Lysophosphatidylcholine (homo sapiens, C18:2) | cytosol | - | PLA2G6 or PLA2G6 or PLA2G2A | -
LPASE_18_2: Lysophospholipase (C18:w) | H2O + Lysophosphatidylcholine (homo sapiens, C18:2) -> Sn-Glycero-3-phosphocholine + H+ + Linoleic acid (all cis C18:2) n-6 | cytosol | - | LGALS13 or PLA2G4A or CLC | -
CEPTC_18_2_18_1: Choline phosphotransferase (C18:2, C18:1) | CDPcholine + Diacylglycerol (homo sapiens, C18:2, C18:1) -> CMP + H+ + Phosphatidylcholine (homo sapiens, C18:2, C18:1) | cytosol | - | CEPT1 or CHPT1 | -
PLA2_2_18_2_18_1: Phospholipase A2 (C18:2,C18:1) | H2O + Phosphatidylcholine (homo sapiens, C18:2, C18:1) -> H+ + Lysophosphatidylcholine (homo sapiens, C18:2) + Octadecenoate (n-C18:1) | cytosol | - | PLA2G6 or PLA2G6 or PLA2G2A | -
DAGK_hs_16_0_18_1: Diacylglycerol phosphate kinase (homo sapiens, C16:0, C18:1) | ADP + H+ + Phosphatidic acid (homo sapiens, C16:0, C18:1) <-> ATP + Diacylglycerol (homo sapiens, C16:0, C18:1) cytosol | cytosol | - | DGKB or DGKZ or DGKZ or DGKB or DGKB or DGKD or DGKZ or DGKD or DGKA or DGKQ or DGKH or DGKI or DGKH or DGKG or DGKE | -
CEPTE_16_0_18_1: Ethanolamine phosphotransferase (C16:0,C18:1) | CDPethanolamine + Diacylglycerol (homo sapiens, C16:0, C18:1) cytosol -> CMP + H+ + Phosphatidylethanolamine (homo sapiens, C16:0, C18:1) | cytosol | - | CEPT1 | -
DAGK_hs_16_0_18_2: Diacylglycerol phosphate kinase (homo sapiens, C16:0, C18:2) | ADP + H+ + Phosphatidic acid (homo sapiens, C16:0, C18:2) <-> ATP + Diacylglycerol (homo sapiens, C16:0, C18:2) | cytosol | - | DGKB or DGKZ or DGKZ or DGKB or DGKB or DGKD or DGKZ or DGKD or DGKA or DGKQ or DGKH or DGKI or DGKH or DGKG or DGKE | -
CEPTE_16_0_18_2: Ethanolamine phosphotransferase (C16:0,C18:2) | CDPethanolamine + Diacylglycerol (homo sapiens, C16:0, C18:2) -> CMP + H+ + Phosphatidylethanolamine (homo sapiens, C16:0, C18:2) | cytosol | - | CEPT1 | -
DAGK_hs_18_1_18_1: Diacylglycerol phosphate kinase (homo sapiens, C18:1,C18:1) | ADP + H+ + Phosphatidic acid (homo sapiens, C18:1, C18:1) <-> ATP + Diacylglycerol (homo sapiens, C18:1, C18:1) | cytosol | - | DGKB or DGKZ or DGKZ or DGKB or DGKB or DGKD or DGKZ or DGKD or DGKA or DGKQ or DGKH or DGKI or DGKH or DGKG or DGKE | -
CEPTE_18_1_18_1: Ethanolamine phosphotransferase (C18:1,C18:1) | CDPethanolamine + Diacylglycerol (homo sapiens, C18:1, C18:1) -> CMP + H+ + Phosphatidylethanolamine (homo sapiens, C18:1, C18:1) | cytosol | - | CEPT1 | -
DAGK_hs_18_1_18_2: Diacylglycerol phosphate kinase (homo sapiens, C18:1,C18:2) | ADP + H+ + Phosphatidic acid (homo sapiens, C18:1, C18:2) <-> ATP + Diacylglycerol (homo sapiens, C18:1, C18:2) | cytosol | - | DGKB or DGKZ or DGKZ or DGKB or DGKB or DGKD or DGKZ or DGKD or DGKA or DGKQ or DGKH or DGKI or DGKH or DGKG or DGKE | -
CEPTE_18_1_18_2: Ethanolamine phosphotransferase (C18:1,C18:2) | CDPethanolamine + Diacylglycerol (homo sapiens, C18:1, C18:2) -> CMP + H+ + Phosphatidylethanolamine (homo sapiens, C18:1, C18:2) | cytosol | - | CEPT1 | -
DAGK_hs_18_2_16_0: Diacylglycerol phosphate kinase (homo sapiens, C18:2,C16:0) | ATP + Diacylglycerol (homo sapiens, C18:2, C16:0) <-> ADP + H+ + Phosphatidic acid (homo sapiens, C18:2, C16:0) | cytosol | - | DGKB or DGKZ or DGKZ or DGKB or DGKB or DGKD or DGKZ or DGKD or DGKA or DGKQ or DGKH or DGKI or DGKH or DGKG or DGKE | -
CDS_18_2_16_0: Phosphatidate cytidylyltransferase (C18:2,C16:0) | CTP + H+ + Phosphatidic acid (homo sapiens, C18:2, C16:0) -> CDP diacylglycerol (homo sapiens, C18:2, C16:0) + Diphosphate | cytosol | - | CDS1 | -
CDIPTr_18_2_16_0: Phosphatidylinositol synthase (Homo sapiens, C18:2,C16:0) | CDP diacylglycerol (homo sapiens, C18:2, C16:0) + Myo-Inositol <-> CMP + H+ + Phosphatidylinositol (homo sapiens, C18:2, C16:0) | cytosol | - | CDIPT or CDIPT | -
PIK4_18_2_16_0: Phosphatidylinositol 4-kinase (C18:2,C16:0) | ATP + Phosphatidylinositol (homo sapiens, C18:2, C16:0) -> ADP + H+ + 1-Phosphatidyl-1D-myo-inositol 4-phosphate (homo sapiens, C18:2, C16:0) | cytosol | - | PI4KA or PI4KB or PI4K2A | -
PI4P5K_18_2_16_0: Phosphatidylinositol 4-phosphate 5-kinase (C18:2,C16:0) | ATP + 1-Phosphatidyl-1D-myo-inositol 4-phosphate (homo sapiens, C18:2, C16:0) -> ADP + H+ + Phosphatidylinositol 4,5-bisphosphate (homo sapiens, C18:2, C16:0) | cytosol | - | PIP5K1A or PIP4K2C or PIKFYVE or PIP5K1B or PIP4K2B or PIP5K1C or PIP4K2A or PIKFYVE or PIKFYVE or PIP4K2B | -
DAGK_hs_18_2_18_1: Diacylglycerol phosphate kinase (homo sapiens, C18:2,C18:1) | ATP + Diacylglycerol (homo sapiens, C18:2, C18:1) <-> ADP + H+ + Phosphatidic acid (homo sapiens, C18:2, C18:1) | cytosol | - | DGKB or DGKZ or DGKZ or DGKB or DGKB or DGKD or DGKZ or DGKD or DGKA or DGKQ or DGKH or DGKI or DGKH or DGKG or DGKE | -
CDS_18_2_18_1: Phosphatidate cytidylyltransferase (C18:2,C18:1) | CTP + H+ + Phosphatidic acid (homo sapiens, C18:2, C18:1) -> CDP diacylglycerol (homo sapiens, C18:2, C18:1) + Diphosphate | cytosol | - | CDS1 | -
CDIPTr_18_2_18_1: Phosphatidylinositol synthase (Homo sapiens, C18:2,C18:1) | CDP diacylglycerol (homo sapiens, C18:2, C18:1) + Myo-Inositol <-> CMP + H+ + Phosphatidylinositol (homo sapiens, C18:2, C18:1) | cytosol | - | CDIPT or CDIPT | -
PIK4_18_2_18_1: Phosphatidylinositol 4-kinase (C18:2,C18 1) | ATP + Phosphatidylinositol (homo sapiens, C18:2, C18:1) -> ADP + H+ + 1-Phosphatidyl-1D-myo-inositol 4-phosphate (homo sapiens, C18:2, C18:1) | cytosol | - | PI4KA or PI4KB or PI4K2A | -
PI4P5K_18_2_18_1: Phosphatidylinositol 4-phosphate 5-kinase (C18:2,C18:1) | ATP + 1-Phosphatidyl-1D-myo-inositol 4-phosphate (homo sapiens, C18:2, C18:1) -> ADP + H+ + Phosphatidylinositol 4,5-bisphosphate (homo sapiens, C18:2, C18:1) | cytosol | - | PIP5K1A or PIP4K2C or PIKFYVE or PIP5K1B or PIP4K2B or PIP5K1C or PIP4K2A or PIKFYVE or PIKFYVE or PIP4K2B | -
GLYK: Glycerol kinase | ATP + Glycerol -> ADP + Glycerol 3-phosphate + H+ | cytosol | 2.7.1.30 | Gkp3_AT1 or GK or GK or GK2 | -
ETHP: Ethanolamine phosphate phosphatase | Ethanolamine phosphate + H2O -> Ethanolamine + Phosphate | cytosol | 3.1.3.75 | PHOSPHO1 | -
ETHAK: Ethanolamine kinase | ATP + Ethanolamine -> ADP + Ethanolamine phosphate + H+ | cytosol | 2.7.1.82 | ETNK2 or ETNK1 or CHKA or CHKA | -
PETHCT: Phosphoethanolamine cytidyltransferase | CTP + Ethanolamine phosphate + H+ -> CDPethanolamine + Diphosphate | cytosol | 2.7.7.14 | PCYT2 | -
CEPTE_18_2_16_0: Ethanolamine phosphotransferase (C18:2,C16:0) | CDPethanolamine + Diacylglycerol (homo sapiens, C18:2, C16:0) -> CMP + H+ + Phosphatidylethanolamine (homo sapiens, C18:2, C16:0) | cytosol | - | CEPT1 | -
CEPTE_18_2_18_1: Ethanolamine phosphotransferase (C18:2,C18:1) | CDPethanolamine + Diacylglycerol (homo sapiens, C18:2, C18:1) -> CMP + H+ + Phosphatidylethanolamine (homo sapiens, C18:2, C18:1) | cytosol | - | CEPT1 | -

Genes: CDIPT, CDS1, PHOSPHO1, PCYT1A, PCYT1B, CHKB, CHKA, DGKB, DGKZ, DGKD, DGKA, DGKQ, DGKH, DGKI, DGKG, DGKE, CEPT1, Gkp3_AT1, GK, GK2, PIP5K1A, PIP4K2C, PIKFYVE, PIP5K1B, PIP4K2B, PIP5K1C, PIP4K2A, PCYT2, PI4KA, PI4KB, PI4K2A, PLA2G6, PLA2G2A, CHPT1, ETNK2, ETNK1, LGALS13, PLA2G4A, CLC